varespladib
Micrurus fulvius, Comparative Toxicogenomics Database, MeSH C117948

Effects on cell and tissue processes:
- varespladib results in decreased phospholipase A2 activity (PMID 27571102)
